Reaction catalysed:
- an N-alkylglycine + O2 + H2O = an alkylamine + glyoxylate + H2O2
Rhea reactions: an N-alkylglycine + O2 + H2O = an alkylamine + glyoxylate + H2O2 (RHEA:33911)

This is EC 1.5.3.20, N-alkylglycine oxidase.
Other names: N-carboxymethylalkylamine:oxygen oxidoreductase (decarboxymethylating)
Class: Oxidoreductases (EC 1.-.-.-) > Acting on the CH-NH group of donors (EC 1.5.-.-) > With oxygen as acceptor (EC 1.5.3.-)
Comments:
- Isolated from the mold Cladosporium sp. G-10.
- Acts on N(6)-(carboxymethyl)lysine, 6-[(carboxymethy)amino]hexanoic acid, sarcosine and N-ethylglycine.
- It has negligible action on glycine (cf. EC 1.4.3.19).
